MNXR194869: alpha-glucosidase

Reaction: alpha-D-glucose (MNXM1105027) + D-sorbitol (MNXM736685) = maltitol (MNXM1371211) + H2O (WATER)
Mass and charge balanced.
EC numbers: 3.2.1.20 (alpha-glucosidase)

The same reaction in each source database:
- SABIO-RK 15426: H2O + Maltitol = alpha-D-Glucose + D-Sorbitol
